# IscR regulon

Organism: Psychromonas ingrahamii 37
Source: RegPrecise 3
Regulator type: Transcription factor
Regulation mode: activator (repressor)
Size: 9 genes in 2 operons
Method: comparative genomics reconstruction; positions are relative to the first gene's start codon

Regulated operons:
Operon iscR-iscS-iscU-iscA-hscB-hscA-fdx-yfhJ
  Sites: TTACCTGACTATTTTTGTCAGGTAT at -133 (score 6.7); TTACTTGACTATTTTTGTCAGGTAT at -106 (score 6.9)
  iscR (Ping_1323): Iron-sulfur cluster regulator IscR
  iscS (Ping_1324): Cysteine desulfurase (EC 2.8.1.7), IscS subfamily
  iscU (Ping_1325): Iron-sulfur cluster assembly scaffold protein IscU
  iscA (Ping_1326): Iron binding protein IscA for iron-sulfur cluster assembly
  hscB (Ping_1327): Chaperone protein HscB
  hscA (Ping_1328): Chaperone protein HscA
  fdx (Ping_1329): ferredoxin, 2Fe-2S type, ISC system
  yfhJ (Ping_1330): putative Fe-S cluster assembly protein
Operon erpA
  Site: ATACTTGAACTAATTAGTCAGGTAC at -65 (score 6.7)
  erpA (Ping_0867): ErpA, essential respiratory protein A / probable iron binding protein from the HesB_IscA_SufA family

Biological process: Iron-sulfur cluster biogenesis
Effector: Iron-sulfur cluster redox state
Regulator family: Rrf2
Regulator locus tag: Ping_1323
Regulog: IscR - Psychromonadaceae/Aeromonadales
